MNXR171366: reaction in the MetaNetX namespace

Reaction: N(6)-biotinyl-L-lysyl-[protein] + AMP = L-lysyl-[protein] + biotinyl-5'-AMP
Not balanced or not checked.

The same reaction in each source database:
- Rhea 59732: biotinyl-5'-AMP + L-lysyl-[protein] = N(6)-biotinyl-L-lysyl-[protein] + AMP + 2 H(+)
